Pathway figure: Hypothetical model of AD pathogenesis from the perspective of the astrocyte-neuron interaction
Paper: The participation of insulin-like growth factor-binding protein 3 released by astrocytes in the pathology of Alzheimer’s disease. Kiwamu Watanabe, et al. Mol Brain. 2015;8:82. PMC4670528, F8
Candidate Homo sapiens genes, from OCR of the figure and alias matching: PPP3R1, IGF1, PPP3CC, PPP3CA, IGFBP3, PPP3R2, PPP3CB

Caption: Hypothetical model of AD pathogenesis from the perspective of the astrocyte-neuron interaction. The hypothetical pathway by which Aβ affects both astrocytes and neurons, thereby activating GSK3β and leading to tau phosphorylation. Aβ, which is released from neurons, may induce astrocytes to release IGFBP-3 by activating calcineurin. Aβ may also directly activate GSK-3β, resulting in tau phosphorylation. IGF-1 can suppress GSK-3β and prevent tau phosphorylation, whereas IGFBP-3 impedes the protective effect of IGF-1
